EC 1.14.14.184: 5-dehydro-6-demethoxyfumagillol synthase

Other names: Fma-P450; fumagillin multifunctional cytochrome P450 monooxygenase
Class: Oxidoreductases (EC 1.-.-.-) > Acting on paired donors, with incorporation or reduction of molecular oxygen. The oxygen incorporated need not be derived from O2 (EC 1.14.-.-) > With reduced flavin or flavoprotein as one donor, and incorporation of one atom of oxygen (EC 1.14.14.-)
Reaction catalysed:
- (+)-exo-beta-bergamotene + 2 reduced [NADPH--hemoprotein reductase] + 3 O2 = 5-dehydro-6-demethoxyfumagillol + 2 oxidized [NADPH--hemoprotein reductase] + 3 H2O + 2 H(+)
Rhea reactions: (+)-exo-beta-bergamotene + 2 reduced [NADPH--hemoprotein reductase] + 3 O2 = 5-dehydro-6-demethoxyfumagillol + 2 oxidized [NADPH--hemoprotein reductase] + 3 H2O + 2 H(+) (RHEA:74591)
Comments:
- The enzyme, characterized from the mold Aspergillus fumigatus, catalyzes a complex transformation comprising hydroxylation, bicyclic ring-opening, and two epoxidations, generating the sesquiterpenoid core skeleton of fumagillin.
Cofactors recorded on its proteins: heme (1)
Pathways recorded on its proteins:
- Secondary metabolite biosynthesis; terpenoid biosynthesis (1)

Swiss-Prot proteins (1 in 1 organisms):
- Aspergillus fumigatus (strain ATCC MYA-4609 / CBS 101355 / FGSC A1100 / Af293) (Neosartorya fumigata): af510 (Q4WAZ6)
